Organism: Amycolatopsis orientalis (Nocardia orientalis)

Member: dTDP-4-dehydro-6-deoxy-alpha-D-glucopyranose 2,3-dehydratase, gene evaA, UniProt O52793, EC 4.2.1.159
  dTDP-4-dehydro-6-deoxy-alpha-D-glucose = dTDP-3,4-didehydro-2,6-dideoxy-alpha-D-glucose + H2O [RHEA:47972] PMID:11035791, PMID:23473392
  Evidence for the pathway: curator inference (PMID:11035791)

Pathway: Antibiotic biosynthesis in Amycolatopsis orientalis (Nocardia orientalis).
